SBML model, repository sybila/biodivine-boolean-models: EGFR & ErbB Signaling (part 3 of 4)

Publication: PMID 19662154

The epidermal growth factor receptor (EGFR) signaling pathway is probably the best-studied receptor system in mammalian cells, and it also has become a popular example for employing mathematical modeling to cellular signaling networks. Dynamic models have the highest explanatory and predictive potential; however, the lack of kinetic information restricts current models of EGFR signaling to smaller sub-networks. This work aims to provide a large-scale qualitative model that comprises the main and also the side routes of EGFR/ErbB signaling and that still enables one to derive important functional properties and predictions. Using a recently introduced logical modeling framework, we first examined general topological properties and the qualitative stimulus-response behavior of the network. With species equivalence classes, we introduce a new technique for logical networks that reveals sets of nodes strongly coupled in their behavior. We also analyzed a model variant which explicitly accounts for uncertainties regarding the logical combination of signals in the model. The predictive power of this model is still high, indicating highly redundant sub-structures in the network. Finally, one key advance of this work is the introduction of new techniques for assessing high-throughput data with logical models (and their underlying interaction graph). By employing these techniques for phospho-proteomic data from primary hepatocytes and the HepG2 cell line, we demonstrate that our approach enables one to uncover inconsistencies between experimental results and our current qualitative knowledge and to generate new hypotheses and conclusions. Our results strongly suggest that the Rac/Cdc42 induced p38 and JNK cascades are independent of PI3K in both primary hepatocytes and HepG2. Furthermore, we detected that the activation of JNK in response to neuregulin follows a PI3K-dependent signaling pathway.

- rntre [cytosol]: symbol S_65; initial 0; levels 0-1. Related to the N terminus of tre UniProt ID: Q92738 Gene Name: USP6NL Gene ID: 9712
- ap1 [cytosol]: symbol S_67; initial 0; levels 0-1. UniProt ID: P05412
- plcg [cytosol]: symbol S_68; initial 0; levels 0-1. phospholipase C, gamma 1 (PLCG1) UniProt Accession ID: P19174 Gene Name: PLCG1 NCBI Gene ID: 5535
- gab1 [cytosol]: symbol S_69; initial 0; levels 0-1. GRB2-associated binding protein 1 UniProt ID: Q13480
- erbb23 [cytosol]: symbol S_70; initial 0; levels 0-1. Heterodimer composed of ErbB1-and ErbB2-receptor [1]: Receptor tyrosi
- ip3 [cytosol]: symbol S_72; initial 0; levels 0-1. There are three forms of IP3: Inositol-trisphosphate 3-kinase A, UniProt ID: P23677 (activated by calmodulin [3]). Inositol-trisphosphate 3-kinase B,
- pi3k [cytosol]: symbol S_74; initial 0; levels 0-1. Phosphatidylinositol-4,5-bisphosphate 3-kinase, catalytic subunit alpha [Homo sapiens(human)]
- pkc [cytosol]: symbol S_75; initial 0; levels 0-1. The protein kinase c family consists of 15 isozymes in humans [49]. Protein Kinase C alpha Uniprot ID: P17252 Gene Name: PRKCA Gene ID:5578
- erk12 [cytosol]: symbol S_76; initial 0; levels 0-1. For this model, erk 1 is not differentiated from erk2. This node therefore represents either erk 1 or erk 2 [1]. Mitogen-activated protein kinase 3
- gsk3 [cytosol]: symbol S_77; initial 0; levels 0-1. Glycogen synthase kinase 3 [Homo sapiens(human)] ?/? (species refers to both currently known isoforms)
- mtor_rap [cytosol]: symbol S_79; initial 0; levels 0-1. Complex of mTOR and RPTOR [1]. Mechanistic target of rapamycin (serine/threonine kinase) UniProt ID: P42345
- cmyc [cytosol]: symbol S_80; initial 0; levels 0-1. v-myc avian myelocytomatosis viral oncogene homolog UniProt ID:P01106
- sos1 [cytosol]: symbol S_81; initial 0; levels 0-1. Son of sevenless homolog 1 UniProt ID: Q07889 Gene Name: SOS1 Gene ID: 6654
- ptend [cytosol]: symbol S_82; initial 0; levels 0-1. Dummy species for Phosphatase and tensin homolog [1]: Also known as: Phosphatidylinositol 3,4,5-trisphosphate 3-phosphatase and dual-specificity protein phosphatase PTEN UniProt ID: P60484
- grb2 [cytosol]: symbol S_83; initial 0; levels 0-1. Growth factor receptor-bound protein 2 Uniprot Accession ID: Q60631
- ras [cytosol]: symbol S_84; initial 0; levels 0-1. Ras-like Protein UniProt Accession ID: P0CQ42
- rab5a [cytosol]: symbol S_90; initial 0; levels 0-1. Ras-related protein Rab-5A UniProt ID: P20339 Gene Name: RAB5A NCBI Gene ID: 5868
- aktd [cytosol]: symbol S_91; initial 0; levels 0-1. Dummy species for akt [1].
- rin1 [cytosol]: symbol S_92; initial 0; levels 0-1. RAS and RAB interactor 1 UniProt ID: Q13671 Gene Name: RIN1 Gene ID: 9610
- pak1 [cytosol]: symbol S_93; initial 0; levels 0-1. P21/cdc42/Rac-1 activated kinase UniProt ID: Q13153 Gene Name: PAK1 Gene ID: 5058
- erbb13 [cytosol]: symbol S_94; initial 0; levels 0-1. Heterodimer composed of ErbB1-and ErbB3-receptor [1]: Epidermal growth factor receptor UniProt ID: P00533
- sos1esp8e3b1 [cytosol]: symbol S_95; initial 0; levels 0-1. Represents a complex of SOS1, Eps8 and E3b1 [1]. Son of sevenless homolog 1 UniProt ID: Q07889 Gene Name: SOS1 Gene ID: 6654
- erbb34 [cytosol]: symbol S_97; initial 0; levels 0-1. Heterodimer composed of ErbB3-and ErbB4-receptor [1]: Receptor tyrosine-protein kinase erbB-3
- nck [cytosol]: symbol S_98; initial 0; levels 0-1. NCK adaptor protein 1 UniProt ID: P16333
- pro_apoptotic [cytosol]: symbol S_99; initial 0; levels 0-1. Symbolizes the pro-apoptotic effect of BAD [1].
- cfos [cytosol]: symbol S_100; initial 0; levels 0-1. UniProt ID: P01100
- tsc1_tsc2 [cytosol]: symbol S_101; initial 0; levels 0-1. Represents Tuberous sclerosis complex 1 and 2 [1]: Hamatin UniProt ID: Q92574 Gene Name: TSC1
- ship2d [cytosol]: symbol S_104; initial 0; levels 0-1. Dummy species for ship2 [1]: Inositol polyphosphate phosphatase-like 1 UniProt ID: O15357 Gene Name: INPPL1 Gene ID: 36

Logical rules
- mkk3 [cytosol]: level 1 if S_11 = 1; otherwise 0
   inputs: mlk3 [cytosol] (activates)
   Mlk3 activates mkk3 [1].
- mekk4 [cytosol]: level 1 if S_32 = 1; otherwise 0
   inputs: raccdc42 [cytosol] (activates)
   Raccdc42 activates mekk4 [1].
- elk1 [cytosol]: level 1 if S_22 = 1 and not (S_29 = 1); otherwise 0
   inputs: pp2b [extracellular] (inhibits), nucerk12 [cytosol] (activates)
   Nucerk12 activates ELK1, while pp2b deactivates ELK1 and is dominant over nucerk12 [1].
- stat3 [cytosol]: level 1 if S_48 = 1 and S_14 = 1; otherwise 0
   inputs: csrc [extracellular] (activates), erbb11 [cytosol] (activates)
   ErbB11 dimer can activate Stat3 when cSrc is active [1].
- stat5 [cytosol]: level 1 if S_48 = 1 and S_14 = 1 or S_56 = 1 and S_14 = 1; otherwise 0
   inputs: csrc [extracellular] (activates), erbb24 [cytosol] (activates), erbb11 [cytosol] (activates)
   Stat5 has to routes of activation: ErbB11 dimer can activate Stat5 when cSrc is active, or ErbB24 dimer can activate Stat5 when cSrc is active [1].
- pip3 [cytosol]: level 1 if S_74 = 1 and not (S_104 = 1 or S_82 = 1); otherwise 0
   inputs: ptend [cytosol] (inhibits), ship2d [cytosol] (inhibits), pi3k [cytosol] (activates)
   PI3K phosphorylates PI(4,5)P2 at the D3 position and thus generates PIP3 (Vanhaesebroeck et al, 1997). Since PI(4,5)P2 is one of the major phosphorylated forms of PtdIns (Tolias & Cantley, 1999) we assume that it is al
- akt [cytosol]: level 1 if S_49 = 1 and S_21 = 1 and S_40 = 1 and not (S_15 = 1) or S_40 = 1 and S_21 = 1 and S_7 = 1 and not (S_15 = 1); otherwise 0
   inputs: mtor_ric [cytosol] (activates), pip3 [cytosol] (activates), pi34p2 [cytosol] (activates), pdk1 [extracellular] (activates), pp2a [extracellular] (inhibits)
   Pip34p2 and pip3 are positive regulators that depend upon the presence of pdk1 and mtor_ric to activate Akt. The negative regulation of pp2a is dominant over all positive regulators. [1].
- actinreorg [cytosol]: level 1 if S_60 = 1; otherwise 0
   inputs: limk1 [cytosol] (activates)
   Limk activates actinreorg [1].
- mlk3 [cytosol]: level 1 if S_32 = 1; otherwise 0
   inputs: raccdc42 [cytosol] (activates)
   Raccdc42 activates mlk3 [1].
- mkk4 [cytosol]: level 1 if S_2 = 1 or S_11 = 1 or S_55 = 1; otherwise 0
   inputs: mlk3 [cytosol] (activates), mekk4 [cytosol] (activates), mekk1 [cytosol] (activates)
   Mekk1, mekk4, and mlk3 each activate mkk4 [1].
- endocyt_degrad [cytosol]: level 1 if S_64 = 1 and S_90 = 1; otherwise 0
   inputs: rab5a [cytosol] (activates), ccbl [cytosol] (activates)
   Rab5a and ccbl are both required for endocyt_degrad [1].
- p90rskerk12d [cytosol]: level 1 if S_19 = 1 and S_76 = 1; otherwise 0
   inputs: p90rsk [cytosol] (activates), erk12 [cytosol] (activates)
   Erk12 and p90Rsk must be present for activation of p90rskerk12d [1].
- p90rsk [cytosol]: level 1 if S_76 = 1 and S_40 = 1; otherwise 0
   inputs: erk12 [cytosol] (activates), pdk1 [extracellular] (activates)
   Both erk12 and pdk1 are required for activation of p90rsk [1].
- bad [cytosol]: level 1 if not (S_93 = 1 and S_8 = 1); otherwise 0
   inputs: pak1 [cytosol] (inhibits), akt [cytosol] (activates)
   Akt is a negative regulator of BAD in the presence of pak1 [1].
- mtor_ric [cytosol]: level 1 if S_41 = 1; otherwise 0
   inputs: mtorr [extracellular] (activates)
   mtorr activates mtor_ric [1].
- nucerk12 [cytosol]: level 1 if S_76 = 1 and not (S_26 = 1); otherwise 0
   inputs: erk12 [cytosol] (activates), mkp [extracellular] (inhibits)
   Erk12 activates nucerk12 while mkp deactivates nucerk12 and is dominant over erk12 [1].
- shp1d [cytosol]: level 1 if S_63 = 1; otherwise 0
   inputs: shp1 [cytosol] (activates)
   Shp1 activates shp1d [1].
- cjun [cytosol]: level 1 if S_39 = 1; otherwise 0
   inputs: jnk [cytosol] (activates)
   Jnk activates cJun [1].
- p70s6_1 [cytosol]: level 1 if S_39 = 1 or S_76 = 1; otherwise 0
   inputs: jnk [cytosol] (activates), erk12 [cytosol] (activates)
   Erk12 and jnk each activate p70s6_1 [1].
- mek12 [cytosol]: level 1 if S_55 = 1 or S_42 = 1; otherwise 0
   inputs: raf1 [cytosol] (activates), mekk1 [cytosol] (activates)
   Mekk1 and raf1 each activate mek12 [1].